HERC3 (hect domain and RLD 3)
Signalling relations curated in SPIKE. Organism: Homo sapiens.

Upstream: CREB1 activates (+) HERC3 by transcription regulation. CREB1 TF target genes [Sherman 2010, PMID 20864035]
Interacts with: UBC [PMID 11163799]